EC 2.7.3.6: hypotaurocyamine kinase (BRENDA)
Reaction: ATP + hypotaurocyamine = ADP + Nomega-phosphohypotaurocyamine
Class: Transferases > Transferring phosphorus-containing groups > Phosphotransferases with a nitrogenous group as acceptor
Synonyms: kinase, hypotaurocyamine (phosphorylating)
KEGG pathways: Arginine and proline metabolism; Taurine and hypotaurine metabolism

van Thoai, N.; Robin, Y.; Pradel, L.A. Hypotaurocyamine phosphokinase comparaison avec la taurocyamine phosphokinase (1963), Biochim. Biophys. Acta, 73, 437-444.
Organisms: Phascolosoma vulgare
Substrates and products: ATP + arginine <=> ADP + phosphoarginine (very low reaction rate); ATP + creatine <=> ADP + phosphocreatine (very low reaction rate); ATP + glycocyamine <=> ADP + phosphoglycocyamine (very low reaction rate); ATP + guanidopropionic acid <=> ADP + N-phosphoguanidopropionic acid (very low reaction rate); ATP + hypotaurocyamine <=> ADP + phosphohypotaurocyamine; ATP + lombricine <=> ADP + phospholombricine (very low reaction rate); ATP + taurocyamine -> ADP + phosphotaurocyamine
Inhibitors (-): Chloroacetophenone
Source tissue: muscle
pH optimum: 6.8 (reaction with hyotaurocyamine or taurocyamine); 8.9 (phosphorylation of hypotaurocyamine)
pH range: 6.5-7.7 (pH 6.5: about 75% of maximal activity, pH 7.7: about 70% of maximal activity, reaction with phosphohypotaurocyamine); 7.7-9.5 (pH 7.7: about 45% of maximal activity, pH 9.5: about 50% of maximal activity, phosphorylation of hypotaurocyamine)
Storage: refrigerated, saturated ammonium sulfate solution, pH 8.1, 3-4 weeks stable